Selenocysteinyl-tRNA(Sec) biosynthesis in Pseudomonas putida (strain ATCC 47054 / DSM 6125 / CFBP 8728 / NCIMB 11950 / KT2440)

Class: Aminoacyl-tRNA biosynthesis

Sub-pathway: L-seryl-tRNA(Sec) from L-serine and tRNA(Sec)
Step 1 of 1: Serine--tRNA ligase, gene serS (PP_4000), UniProt Q88FT2, EC 6.1.1.11
  tRNA(Ser) + L-serine + ATP = L-seryl-tRNA(Ser) + AMP + diphosphate + H(+) [RHEA:12292]
  tRNA(Sec) + L-serine + ATP = L-seryl-tRNA(Sec) + AMP + diphosphate + H(+) [RHEA:42580]
  Location: Cytoplasm
  Evidence for the pathway: by sequence model

Sub-pathway: selenocysteinyl-tRNA(Sec) from L-seryl-tRNA(Sec) (bacterial route)
Step 1 of 1: L-seryl-tRNA(Sec) selenium transferase, gene selA (PP_0493), UniProt Q88QJ8, EC 2.9.1.1
  L-seryl-tRNA(Sec) + selenophosphate + H(+) = L-selenocysteinyl-tRNA(Sec) + phosphate [RHEA:22728]
  Cofactors: pyridoxal 5'-phosphate
  Location: Cytoplasm
  Evidence for the pathway: by sequence model
